FGGY
Organism: Homo sapiens
Identifier: Q96C11
Protein name: FGGY carbohydrate kinase domain-containing protein

Regulation collected from pathway and interaction resources:
- FOXP3 (Forkhead box protein P3) regulates transcription of FGGY [HTRIdb; PMID 20554955]
- STAT1 (Signal transducer and activator of transcription 1-alpha/beta) regulates transcription of FGGY [JASPAR, PAZAR, ReMap, DoRothEA confidence B; PMID 17558387]
- TAL1 (T-cell acute lymphocytic leukemia protein 1) regulates transcription of FGGY [PAZAR, ReMap, DoRothEA confidence B; PMID 21795385]
- TP53 (Cellular tumor antigen p53) regulates transcription of FGGY [PAZAR, ReMap, DoRothEA confidence B; PMID 21394211]

Intercellular roles and location: intracellular